Regulon: GlcC regulon
Organism: Burkholderia cepacia AMMD
Source: RegPrecise 3
Regulator type: Transcription factor
Regulation mode: activator (repressor)
Size: 6 genes in 2 operons
Method: comparative genomics reconstruction; positions are relative to the first gene's start codon
Biological process: Glycolate utilization
Effector: Glycolate
Regulator family: GntR/Others
Regulator locus tag: Bamb_4937
Regulog: GlcC - Burkholderia

Regulated operons:
Operon glcC
  Sites: CGTGGTCGTACCAGT at -121 (score 5.6); AGTGGTCATACCAGT at -15 (score 5.9)
  glcC (Bamb_4937): Glycolate utilization operon transcriptional activator GlcC
Operon glcD-glcE-glcF-glcG-glcB
  Sites: ACTGGTATGACCACT at -223 (score 4.6); ACTGGTACGACCACG at -117 (score 4.6)
  glcD (Bamb_4938): Glycolate dehydrogenase (EC 1.1.99.14), subunit GlcD
  glcE (Bamb_4939): Glycolate dehydrogenase (EC 1.1.99.14), FAD-binding subunit GlcE
  glcF (Bamb_4940): Glycolate dehydrogenase (EC 1.1.99.14), iron-sulfur subunit GlcF
  glcG (Bamb_4941): Hypothetical protein GlcG in glycolate utilization operon
  glcB (Bamb_4942): Malate synthase G (EC 2.3.3.9)
